EC 1.1.1.377: L-rhamnose 1-dehydrogenase (NADP(+))

Class: Oxidoreductases (EC 1.-.-.-) > Acting on the CH-OH group of donors (EC 1.1.-.-) > With NAD(+) or NADP(+) as acceptor (EC 1.1.1.-)
Reaction catalysed:
- L-rhamnofuranose + NADP(+) = L-rhamnono-1,4-lactone + NADPH + H(+)
Rhea reactions: L-rhamnofuranose + NADP(+) = L-rhamnono-1,4-lactone + NADPH + H(+) (RHEA:42668)
Comments:
- The enzyme from the archaeon Thermoplasma acidophilum is part of the non-phosphorylative degradation pathway for L-rhamnose.
- The enzyme differs in cofactor specificity from EC 1.1.1.173, which is specific for NAD(+).
Pathways recorded on its proteins:
- Carbohydrate degradation; L-rhamnose degradation (1)

Swiss-Prot proteins (1 in 1 organisms):
- Thermoplasma acidophilum (strain ATCC 25905 / DSM 1728 / JCM 9062 / NBRC 15155 / AMRC-C165): rhaD (Q9HK58)
